Selenon, Ddit3 mouse PMID:30391828
GO-CAM causal activity model. Organism: Mus musculus.

Activities:
1. activity of Selenon [PMID 30391828]
   occurs in: diaphragm [PMID 30391828]
   is causally upstream of or within step 2 (calcium ion import) [PMID 30391828]

2. calcium ion import
   occurs in: sarcoplasmic reticulum [PMID 30391828]

3. activity of Selenon [PMID 30391828]
   is causally upstream of or within diaphragm contraction [PMID 30391828]

4. activity of Selenon [PMID 30391828]
   is causally upstream of or within response to endoplasmic reticulum stress [PMID 30391828]

5. activity of Selenon [PMID 30391828]
   is causally upstream of or within gene expression [PMID 30391828]

6. activity of Selenon [PMID 30391828]
   is causally upstream of or within cell redox homeostasis [PMID 30391828]

7. activity of Ddit3 [PMID 30391828]
   is causally upstream of or within step 8 (muscle tissue development)

8. muscle tissue development
   occurs in: diaphragm [PMID 30391828]

9. activity of Ddit3 [PMID 30391828]
   is causally upstream of or within step 10 (muscle tissue development) [PMID 30391828]

10. muscle tissue development
   occurs in: limb muscle [PMID 30391828]

11. activity of Ddit3 [PMID 30391828]
   is causally upstream of or within step 12 (calcium ion import) [PMID 30391828]

12. calcium ion import
   occurs in: sarcoplasmic reticulum [PMID 30391828]

13. activity of Selenon [PMID 30391828]
   is causally upstream of or within step 14 (muscle tissue development) [PMID 30391828]

14. muscle tissue development
   occurs in: diaphragm [PMID 30391828]

15. activity of Selenon [PMID 30391828]
   is causally upstream of or within step 16 (muscle tissue development) [PMID 30391828]

16. muscle tissue development
   occurs in: limb muscle [PMID 30391828]

Gene products: Ddit3, Selenon